Participants:
- a triacyl-sn-glycerol [triacyl-sn-glycerol]: CHEBI:64615; formula C6H5O6R3, charge 0; SMILES [1*]C(=O)OC[C@H](COC([3*])=O)OC([2*])=O
- H2O [water]: CHEBI:15377; formula H2O, charge 0; SMILES O
- a 1,2-diacylglycerol [1,2-diglyceride]: CHEBI:49172; formula C5H6O5R2, charge 0; SMILES [1*]C(=O)OCC(CO)OC([2*])=O
- a fatty acid [fatty acid anion]: CHEBI:28868; formula CO2R, charge -1; SMILES *C(=O)[O-]
- H(+) [hydron]: CHEBI:15378; formula H, charge 1; SMILES [H+]
Reaction SMILES (left to right): [1*]C(=O)OC[C@H](COC([3*])=O)OC([2*])=O.[H]O[H]>>[1*]C(=O)OCC(CO)OC([2*])=O.*C(=O)[O-].[H+]
Status: approved, chemically balanced.

Literature: PMID:9442064, PMID:2243091

These participants make up RHEA:44864: a triacyl-sn-glycerol + H2O = a 1,2-diacylglycerol + a fatty acid + H(+)
Gene Ontology function: GO:0004806 triacylglycerol lipase activity
Specific form of: a triacylglycerol + H2O = a 1,2-diacylglycerol + a fatty acid + H(+) (RHEA:35667)
General form of 2 reaction(s):
- a triacyl-sn-glycerol + H2O = a 1,2-diacyl-sn-glycerol + a fatty acid + H(+) (RHEA:33271)
- a triacyl-sn-glycerol + H2O = a 2,3-diacyl-sn-glycerol + a fatty acid + H(+) (RHEA:38499)
